Organism: Brucella suis (strain ATCC 23445 / NCTC 10510)

Sub-pathway: L-threonine from L-aspartate
Step 4 of 5: Homoserine kinase, gene thrB (BSUIS_A0503), UniProt B0CKG1, EC 2.7.1.39
  L-homoserine + ATP = O-phospho-L-homoserine + ADP + H(+) [RHEA:13985]
  Evidence for the pathway: by sequence model

Pathway: L-threonine biosynthesis (amino-acid biosynthesis) in Brucella suis (strain ATCC 23445 / NCTC 10510).
